Integrin alpha7beta1 signaling
KEGG network element N01997, Homo sapiens
Type: Reference

[Definition]
LAM -> ITGA7+ITGB1 -> (Adaptor,FAK,Src)

[Steps]
(1) LAM (LAMC3, LAMB4, LAMA1, LAMA2, LAMA3, LAMA4, LAMA5, LAMB1, LAMB2, LAMB3, LAMC1, LAMC2) activates ITGA7+ITGB1.
(2) ITGA7+ITGB1 activates (Adaptor,FAK,Src) ((((FLNA, FLNB), (TLN1, TLN2), (ACTN4, ACTN1), PXN, VCL, (FERMT1, FERMT2, FERMT3), (PARVA, PARVB, PARVG), (LIMS1, LIMS2)), PTK2, SRC)).

[Genes]
LAMC3; laminin subunit gamma 3 (GeneID 10319)
LAMB4; laminin subunit beta 4 (GeneID 22798)
LAMA1; laminin subunit alpha 1 (GeneID 284217)
LAMA2; laminin subunit alpha 2 (GeneID 3908)
LAMA3; laminin subunit alpha 3 (GeneID 3909)
LAMA4; laminin subunit alpha 4 (GeneID 3910)
LAMA5; laminin subunit alpha 5 (GeneID 3911)
LAMB1; laminin subunit beta 1 (GeneID 3912)
LAMB2; laminin subunit beta 2 (GeneID 3913)
LAMB3; laminin subunit beta 3 (GeneID 3914)
LAMC1; laminin subunit gamma 1 (GeneID 3915)
LAMC2; laminin subunit gamma 2 (GeneID 3918)
ITGA7; integrin subunit alpha 7 (GeneID 3679)
ITGB1; integrin subunit beta 1 (GeneID 3688)
FLNA; filamin A (GeneID 2316)
FLNB; filamin B (GeneID 2317)
TLN1; talin 1 (GeneID 7094)
TLN2; talin 2 (GeneID 83660)
ACTN4; actinin alpha 4 (GeneID 81)
ACTN1; actinin alpha 1 (GeneID 87)
PXN; paxillin (GeneID 5829)
VCL; vinculin (GeneID 7414)
FERMT1; FERM domain containing kindlin 1 (GeneID 55612)
FERMT2; FERM domain containing kindlin 2 (GeneID 10979)
FERMT3; FERM domain containing kindlin 3 (GeneID 83706)
PARVA; parvin alpha (GeneID 55742)
PARVB; parvin beta (GeneID 29780)
PARVG; parvin gamma (GeneID 64098)
LIMS1; LIM zinc finger domain containing 1 (GeneID 3987)
LIMS2; LIM zinc finger domain containing 2 (GeneID 55679)
PTK2; protein tyrosine kinase 2 (GeneID 5747)
SRC; SRC proto-oncogene, non-receptor tyrosine kinase (GeneID 6714)

[Network maps]
Integrin signaling (nt06548)

[Pathways]
Integrin signaling (hsa04518)

[References]
Goodman SL and Picard M. Integrins as therapeutic targets. Trends Pharmacol Sci 33:405-12 (2012) doi:10.1016/j.tips.2012.04.002
Takada Y et al. The integrins. Genome Biol 8:215 (2007) doi:10.1186/gb-2007-8-5-215
Pang X et al. Targeting integrin pathways: mechanisms and advances in therapy. Signal Transduct Target Ther 8:1 (2023) doi:10.1038/s41392-022-01259-6
